Reaction: Oxaloacetate + Pyridoxamine <-> L-Aspartate + Pyridoxal (SABIO-RK)

Escherichia coli: pyridoxamine---oxaloacetate transaminase (EC 2.6.1.31). Source: Enzymatic transamination of pyridoxamine. I. With oxaloacetate and alpha-ketoglutarate (PMID 14004226).
  Oxaloacetate + Pyridoxamine => L-Aspartate + Pyridoxal; rate law Michaelis-Menten; pH 8.5, 37 °C; concentration(Pyridoxamine) 0.0033 M, concentration(Oxaloacetate) 0 to 0.006 M, Km(Oxaloacetate) 3.4e-05 M
  Oxaloacetate + Pyridoxamine => Pyridoxal + L-Aspartate; rate law Michaelis-Menten; pH 8.5, 37 °C; concentration(Pyridoxamine) 0 to 0.006 M, Km(Pyridoxamine) 0.0023 M, concentration(Oxaloacetate) 0.0033 M
Oryctolagus cuniculus: pyridoxamine---oxaloacetate transaminase (EC 2.6.1.31). Source: Enzymatic transamination of pyridoxamine. I. With oxaloacetate and alpha-ketoglutarate (PMID 14004226).
  Pyridoxamine + Oxaloacetate => L-Aspartate + Pyridoxal; tissue liver; rate law Michaelis-Menten; pH 8.5, 37 °C; Km(Oxaloacetate) 0.00057 M, concentration(Oxaloacetate) 0 to 0.006 M, concentration(Pyridoxamine) 0.0033 M
  Pyridoxamine + Oxaloacetate => L-Aspartate + Pyridoxal; tissue liver; rate law Michaelis-Menten; pH 8.5, 37 °C; concentration(Pyridoxamine) 0 to 0.006 M, Km(Pyridoxamine) 0.0007 M, concentration(Oxaloacetate) 0.0033 M
Sus scrofa: pyridoxamine---oxaloacetate transaminase (EC 2.6.1.31). Source: Enzymatic transamination of pyridoxamine. I. With oxaloacetate and alpha-ketoglutarate (PMID 14004226).
  Oxaloacetate + Pyridoxamine => Pyridoxal + L-Aspartate; tissue heart; rate law Michaelis-Menten; pH 8.5, 37 °C; concentration(Pyridoxamine) 0.0033 M, concentration(Oxaloacetate) 0 to 0.002 M, Km(Oxaloacetate) 3.4e-05 M
  Oxaloacetate + Pyridoxamine => Pyridoxal + L-Aspartate; tissue heart; rate law Michaelis-Menten; pH 8.5, 37 °C; concentration(Pyridoxamine) 0 to 0.014 M, Km(Pyridoxamine) 0.0024 M, concentration(Oxaloacetate) 0.0033 M